vanillyl-alcohol oxidase (EC 1.1.3.38): catalytic mechanism

Vanillyl Alcohol Oxidase (VAO) is a broad specificity enzyme belonging to a family of FAD-dependent oxidoreductases. VAO can hydrolyse a variety of substrates but is induced in Penicillium simplicissimum in the presence of 4-(methoxymethol)phenol in the medium, suggesting that this is the main physiological substrate.
Reference protein: Vanillyl-alcohol oxidase, VAOA (P56216) of Penicillium simplicissimum (Spicaria simplicissima)
Reaction: dioxygen (CHEBI:15379) + water (CHEBI:15377) + 4-(methoxymethyl)phenol (CHEBI:133885) => hydrogen peroxide (CHEBI:16240) + methanol (CHEBI:17790) + 4-hydroxybenzaldehyde (CHEBI:17597)

Catalytic residues:
- His422 (His422 in PDB 1vao chain A, CATH 3.40.462.10): activator, covalently attached, increase redox potential
- Tyr503 (Tyr503 in PDB 1vao chain A, CATH 3.40.462.10): electrostatic stabiliser, hydrogen bond donor
- Arg504 (Arg504 in PDB 1vao chain A, CATH 3.40.462.10): activator, electrostatic stabiliser, hydrogen bond donor
- Tyr108 (Tyr108 in PDB 1vao chain A, CATH 3.30.43.10): electrostatic stabiliser, hydrogen bond donor
- Asp170 (Asp170 in PDB 1vao chain A, CATH 3.30.465.10): hydrogen bond acceptor, hydrogen bond donor, proton acceptor, proton donor, proton relay

Mechanism proposal 1 (rating 3 of 3): His422 binds the flavin cofactor covalently. Site-directed mutagenesis has shown that Asp170 is essential for catalysis. The substrate is shielded from solvent suggesting a direct hydride transfer mechanism. The substrate is oxidised from the C-alpha atom to the N5 flavin atom. The reduced cofactor is then reoxidised by molecular oxygen, producing hydrogen peroxide. The p-quinone-methoxymethide intermediate is hydroxylated by a water molecule, possibly activated by Asp170. Tyr108, Tyr503 and Arg504 form an anion-binding subsite which stabilises the phenolate form of the substrate.
Step 1. Asp170 deprotonates the 4-OH of the substrate, forming a pheonlate.
Step 2. The oxyanion collapses with double bond rearrangement, eliminating a hydride from the 1-methoxy carbon, which is added to FAD.
Step 3. The FAD undergoes double bond rearrangement which causes a single electron to be transferred to a dioxygen molecule.
Step 4. The dioxygen molecule undergoes a homolytic reaction in which it colligates to FAD, with concomitant deprotonation of Asp170.
Step 5. The peroxo group deprotonates FAD, which initiates the elimination of hydrogen peroxide. It is possible that this step is catalysed by Asp170.
Step 6. Asp170 deprotonates water, which initiates a nucleophilic attack on the methoxy group, in a substitution reaction which eliminates methoxide.
Step 7. The methoxide deprotonates the alcohol group, initiating double bond rearrangement, which re-forms the phenolate moiety.
Step 8. The pheonlate deprotonates Asp170.
Chemical components: intermediate collapse, intermediate terminated, aromatic bimolecular nucleophilic addition, electron transfer, radical formation, cofactor used, intermediate formation, rate-determining step, proton transfer, colligation, enzyme-substrate complex formation, native state of cofactor regenerated, overall product formed, bimolecular nucleophilic substitution, hydride transfer, aromatic bimolecular elimination, hydrolysis, enzyme-substrate complex cleavage, overall reactant used, aromatic unimolecular elimination by the conjugate base, native state of enzyme regenerated
References: Asp-170 Is Crucial for the Redox Properties of Vanillyl-alcohol Oxidase (PMID:10809721); Covalent Flavinylation Is Essential for Efficient Redox Catalysis in Vanillyl-alcohol Oxidase (PMID:10585424); Crystal structures and inhibitor binding in the octameric flavoenzyme vanillyl-alcohol oxidase: the shape of the active-site cavity controls substrate specificity (PMID:9261083); Covalent flavinylation of vanillyl-alcohol oxidase is an autocatalytic process (PMID:18793324); Inversion of stereospecificity of vanillyl-alcohol oxidase (PMID:10920192)
